EC 1.1.1.237: hydroxyphenylpyruvate reductase (BRENDA) (part 2 of 2)
Reaction: (R)-3-(3,4-dihydroxyphenyl)lactate + NAD(P)+ = 3-(3,4-Dihydroxyphenyl)pyruvate + NAD(P)H + H+

Storage:
- -20°C, loss of 30% activity after 1 month; Coleus scutellarioides [Häusler 1991]
- -20°C, loss of 85% activity after 10 weeks; Coleus scutellarioides [Häusler 1991]

Crystal structure:
- apoenzyme and enzyme in complex with NADP+, sitting drop vapour diffusion method, mixing of 0.001 ml of 6 mg/ml protein or 15 mg/ml protein with 2 mM NADP+ in 50 mM Tris-HCl, pH 7.0, with 0.001 ml of well solution containing 30% 2-methyl-2,4-pentanediol, 0.2 M NaCl, 0.1 M Tris-HCl, pH 7.5 at 4°C, or 20% PEG 1000, 0.1 M imidazole, pH 7.5, 4 mM 4-hydroxyphenylpyruvate, 0.2 mM DTT at 26°C, leading to one-crystal clusters or tetragonal bipyramid-shaped crystals, X-ray diffraction structure determination and analysis at 1.47 A and 2.2 A, respectively, modeling; Coleus scutellarioides [Janiak 2010]

Cloning:
- expression in Escherichia coli; Coleus scutellarioides, Wickerhamia fluorescens [Kim 2004, Fujii 2011]
- expression of N-terminally His-tagged enzyme in Escherichia coli strain BL21 (DE3) pLysS; Coleus scutellarioides [Janiak 2010]
- gene CbHPPR, DNA and amino acid sequence determination and analysis, hairy root lines of Coleus blumei carrying HPPR RNAi suppression and overexpression constructs are established using Agrobacterium rhizogenes strain LBA15834-mediated transformation, HPPR is overexpressed under control of the constitutive CaMV 35S-promoter; Coleus scutellarioides [Huecherig 2013]
- gene HPPR, quantitative real-time reverse transcription PCR enzyme expression analysis; Ocimum basilicum var. purpurascens [Battini 2016]
- gene PfHPPR, DNA and amino acid sequence determination and analysis, sequence comparisons, quantitative real-time PCR enzyme expression analysis; Perilla frutescens [Lu 2014]
- gene SbHPPR, DNA and amino acid sequence determination and analysis, sequence comparisons, quantitative real-time PCR enzyme expression analysis; Scutellaria baicalensis [Kim 2014]
- gene SmHPPR, semiquantitative RT-PCR enzyme expression analysis; Salvia miltiorrhiza [Ma 2013]
- gene SoHPPR, DNA and amino acid sequence determination and analysis, sequence comparisons, quantitative RT-PCR enzyme expression analysis; Salvia officinalis [Barberini 2013]
- isozyme HPPR3, sequence comparisons and phylogenetic analysis, quantitative reverse transcription PCR enzyme expression analysis, recombinant expression of His-tagged enzyme in Escherichia coli strain Rose-gami B (DE3). Recombinant expression of GFP-tagged enzyme in Arabidopsis thaliana protoplasts; Arabidopsis thaliana [Xu 2018]

Purification:
- ammonium sulfate precipitation and Sephadex G25 column; Coleus scutellarioides [Petersen 1988]
- recombinant His-tagged enzyme from Escherichia coli strain Rose-gami B (DE3) by nickel affinity chromatography and desalting gel filtration; Arabidopsis thaliana [Xu 2018]
- recombinant N-terminally His-tagged enzyme from Escherichia coli strain BL21 (DE3) pLysS by nickel affinity and 2',5'-ADP affinity chromatography and dialysis; Coleus scutellarioides [Janiak 2010]

Names used:
- 4-hydroxyphenylpyruvate reductase; Salvia miltiorrhiza [Xiao 2009, Ma 2013]
- At1g12940; Arabidopsis thaliana [Xu 2018]
- At1g79870; Arabidopsis thaliana [Xu 2018]
- H(P)PR; Coleus scutellarioides [Janiak 2010]
- HPPR; Coleus scutellarioides, Salvia miltiorrhiza, Scutellaria baicalensis, Ocimum basilicum var. purpurascens, Salvia officinalis, Perilla frutescens [Kim 2004, Qian 2009, Xiao 2009, Janiak 2010, Kim 2014, Ma 2013, Battini 2016, Huecherig 2013, Barberini 2013, Lu 2014]
- HPPR2; Arabidopsis thaliana [Xu 2018]
- HPPR3; Arabidopsis thaliana [Xu 2018]
- HPR2; Arabidopsis thaliana [Xu 2018]
- HPR3; Arabidopsis thaliana [Xu 2018]
- hydroxy(phenyl)pyruvate reductase; Coleus scutellarioides [Janiak 2010]
- hydroxyphenylpyruvate reductase; Coleus scutellarioides [Janiak 2010]
- Ppr; Wickerhamia fluorescens [Fujii 2011]
- pprA; Wickerhamia fluorescens [Fujii 2011]

References:
[Petersen 1988] Petersen, M.; Alfermann, A.W. Two new enzymes of rosmarinic acid biosyntheses from cell cultures of Coleus blumei: hydroxyphenylpyruvate reductase and rosmarinic acid synthase (1988), Z. Naturforsch. C, 43, 501-504.
[Häusler 1991] Häusler, E.; Petersen, M.; Alfermann, A.W. Hydroxyphenylpyruvate reductase from cell suspension cultures of Coleus blumei Benth (1991), Z. Naturforsch. C, 46, 371-376.
[Kim 2004] Kim, K.H.; Janiak, V.; Petersen, M. Purification, cloning and functional expression of hydroxyphenylpyruvate reductase involved in rosmarinic acid biosynthesis in cell cultures of Coleus blumei (2004), Plant Mol. Biol., 54, 311-323.
[Qian 2009] Qian, J.; Guiping, L.; Xiujun, L.; Xincai, H.; Hongmei, L. Influence of growth regulators and sucrose concentrations on growth and rosmarinic acid production in calli and suspension cultures of Coleus blumei (2009), Nat. Prod. Res., 23, 127-137.
[Xiao 2009] Xiao, Y.; Gao, S.; Di, P.; Chen, J.; Chen, W.; Zhang, L. Methyl jasmonate dramatically enhances the accumulation of phenolic acids in Salvia miltiorrhiza hairy root cultures (2009), Physiol. Plant., 137, 1-9.
[Janiak 2010] Janiak, V.; Petersen, M.; Zentgraf, M.; Klebe, G.; Heine, A. Structure and substrate docking of a hydroxy(phenyl)pyruvate reductase from the higher plant Coleus blumei Benth (2010), Acta Crystallogr. Sect. D, 66, 593-603.
[Fujii 2011] Fujii, T.; Shimizu, M.; Doi, Y.; Fujita, T.; Ito, T.; Miura, D.; Wariishi, H.; Takaya, N. Novel fungal phenylpyruvate reductase belongs to D-isomer-specific 2-hydroxyacid dehydrogenase family (2011), Biochim. Biophys. Acta, 1814, 1669-1676.
[Kim 2014] Kim, Y.B.; Uddina, M.R.; Kim, Y.; Park, C.G.; Park, S.U. Molecular cloning and characterization of tyrosine aminotransferase and hydroxyphenylpyruvate reductase, and rosmarinic acid accumulation in Scutellaria baicalensis (2014), Nat. Prod. Commun., 9, 1311-1314.
[Ma 2013] Ma, P.; Liu, J.; Zhang, C.; Liang, Z. Regulation of water-soluble phenolic acid biosynthesis in Salvia miltiorrhiza Bunge (2013), Appl. Biochem. Biotechnol., 170, 1253-1262.
[Battini 2016] Battini, F.; Bernardi, R.; Turrini, A.; Agnolucci, M.; Giovannetti, M. Rhizophagus intraradices or its associated bacteria affect gene expression of key enzymes involved in the rosmarinic acid biosynthetic pathway of basil (2016), Mycorrhiza, 26, 699-707.
[Huecherig 2013] Huecherig, S.; Petersen, M. RNAi suppression and overexpression studies of hydroxyphenylpyruvate reductase (HPPR) and rosmarinic acid synthase (RAS) genes related to rosmarinic acid biosynthesis in hairy root cultures of Coleus blumei (2013), Plant Cell Tissue Organ Cult., 113, 375-385.
[Barberini 2013] Barberini, S.; Savona, M.; Raffi, D.; Leonardi, M.; Pistelli, L.; Stochmal, A.; Vainstein, A.; Pistelli, L.; Ruffoni, B. Molecular cloning of SoHPPR encoding a hydroxyphenylpyruvate reductase, and its expression in cell suspension cultures of Salvia officinalis (2013), Plant Cell Tissue Organ Cult., 114, 131-138.
[Lu 2014] Lu, X.; Hao, L.; Wang, F.; Huang, C. Molecular cloning, characterization and expression analysis of a gene encoding hydroxyphenylpyruvate reductase involved in rosmarinic acid biosynthesis pathway from Perilla frutescens (2014), Proc. 2012 Int. Conf. Appl. Biotechnol., 251 LNEE, 1807-1820.
[Xu 2018] Xu, J.; Fang, X.; Li, C.; Zhao, Q.; Martin, C.; Chen, X.; Yang, L. Characterization of Arabidopsis thaliana hydroxyphenylpyruvate reductases in the tyrosine conversion pathway (2018), Front. Plant Sci., 9, 1305 .